EC 3.4.23.39: plasmepsin II (BRENDA) (part 1 of 7)
Reaction: Hydrolysis of the bonds linking certain hydrophobic residues in hemoglobin or globin. Also cleaves the small molecule substrates such as Ala-Leu-Glu-Arg-Thr-Phe!Phe(NO2)-Ser-Phe-Pro-Thr
Class: Hydrolases > Acting on peptide bonds (peptidases) > Aspartic endopeptidases
Synonyms: AH II, aspartic hemoglobinase II, malarial aspartic protease, PFAPD, pfpm2, plasmepsin 2, plasmepsin II, PLm II, PLMII, PM II, PMII, PSM2
MetaCyc pathways: hemoglobin degradation

Protein in Plasmodium falciparum: studied in [Gluzman 1994, Ersmark 2004, Berry 2000, Dahlgren 2003, Francis 1997, Moon 1998, Noteberg 2003, Siripurkpong 2002, Tyas 1999, Tyas 1998, Moon 1997, Hill 1994, Dame 1994, Bernstein 1999, Asojo 2003, Westling 1999, Haque 1999, Le Bonniec 1999, Ersmark 2006a, Romeo 2004, Corminboeuf 2006, Boss 2004, Kim 2006, Prade 2005, Istvan 2005]; studied in [Klemba 2004, Johansson 2004, Johansson 2005, Kiso 2004, Salas 2004, Ersmark 2006b, Hof 2006, Bjelic 2007, Boss 2006, DellAgli 2006, Bonilla 2007, Robbins 2009, Hidaka 2008, Ramirez 2009, Friedman 2008, Moura 2009, Degliesposti 2009, Friedman 2009, Marcoux 2010, Mohapatra 2010, Gupta 2010, Faeh 2009, Parr-Vasquez 2010, Xiao 2011, Saify 2012]; studied in [Dali 2011, Singh 2015]; PMII (P46925) [Asojo 2002, Luksch 2008, Valiente 2008, Luksch 2010, Nerdy 2017, Huizing 2015, McGillewie 2015]; isolate 3D7 [Mishra 2018]; PMII (Q8I6V3) (isolate 3D7) [Loesbanluechai 2019]; PMII (P46925) (isolate 3D7) [Rasina 2016]
Natural substrates and products in Plasmodium falciparum: spectrin + H2O -> ? (the enzyme catalyzes the degradation of spectrin in the erythrocyte membrane cytoskeletron) [Berry 2000]; Hemoglobin + H2O -> ? (enzyme is involved in initial steps of Plasmodium hemoglobin degradation) [Siripurkpong 2002]; Hemoglobin + H2O -> ? (during the infection of erythrocytes by the human malaria parasite Plasmodium falciparum, up to 80% of the host cell hemoglobin is degraded to provide amino acids for parasite nutrition. Plasmepsin I and plasmepsin II are believed to be responsible for initiating the catabolic process) [Tyas 1998]; Hemoglobin + H2O -> ? (the enzyme participates in the hemoglobin digestive pathway) [Dame 1994]; Hemoglobin + H2O -> ? (the enzyme initiates degradation of hemoglobin by cleavage at the alpha-chain between Phe33 and Leu34) [Asojo 2002]; Hemoglobin + H2O -> ? (the enzyme is involved in degradation of the host cell hemoglobin within the acidic food vacuole of the parasite) [Le Bonniec 1999]; spectrin + H2O -> ? [Le Bonniec 1999]; Hemoglobin + H2O -> ? [Prade 2005, Loesbanluechai 2019, Rasina 2016, Singh 2015, McGillewie 2015]; Hemoglobin + H2O -> ? (pro-plasmepsin II is transported through the secretory system to cytostomal vacuoles and then is carried along with its substrate hemoglobin to the food vacuole where it is proteolytically processed to mature PMII) [Klemba 2004]; plasmepsin 2 + H2O -> ? (PSM2 auto-cleavage after F112 is complete after 20 min in 10 mM citrate pH 4.5) [Marcoux 2010]
Substrates and products in Plasmodium falciparum: hemoglobin alpha-chain + H2O -> ? (cleavage sites: Phe33-/-Leu34, Thr108-/-Leu109, Leu136-/-Thr137) [Gluzman 1994]; hemoglobin beta-chain + H2O -> ? (cleavage site: Leu32-/-Val33) [Gluzman 1994]; 4-[[4'-(dimethylamino)phenyl]azo]-benzoyl-Glu-Arg-Nle-Phe-Leu-Ser-Phe-Pro-5-[(2'-aminoethyl)-amino]naphthalenesulfonic acid + H2O -> ? [Ersmark 2004, Noteberg 2003]; spectrin + H2O -> ? [Berry 2000]; 4-[[4'-(dimethylamino)phenyl]azo]-benzoyl-Glu-Arg-Met-Phe-Leu-Ser-Phe-Pro-(gamma-aminobutyryl)-5-[(2'-aminoethyl)-amino]naphthalenesulfonic acid + H2O -> ? [Siripurkpong 2002]; Leu-Glu-Arg-Ile-Phe-Phe(NO2)-Ser-Phe + H2O -> Leu-Glu-Arg-Ile-Phe + Phe(NO2)-Ser-Phe [Tyas 1999, Tyas 1998, Moon 1997]; Lys-Glu-Leu-Val-Phe-Phe(NO2)-Ala-Leu-Lys + H2O -> Lys-Glu-Leu-Val-Phe + Phe(NO2)-Ala-Leu-Lys [Tyas 1999]; Lys-Glu-Phe-Asn-Phe-Phe(NO2)-Ala-Leu-Lys + H2O -> Lys-Glu-Phe-Asn-Phe + Phe(NO2)-Ala-Leu-Lys [Tyas 1999]; Lys-Glu-Phe-Val-Phe-Phe(NO2)-Ala-Leu-Lys + H2O -> Lys-Glu-Phe-Val-Phe + Phe(NO2)-Ala-Leu-Lys [Tyas 1999, Moon 1997, Ramirez 2009]; Lys-Glu-Phe-Val-Phe-Phe(NO2)-Arg-Leu-Lys + H2O -> Lys-Glu-Phe-Val-Phe + Phe(NO2)-Arg-Leu-Lys [Tyas 1999]; Ala-Leu-Glu-Arg-Thr-Phe-Phe(NO2)-Ser-Phe-Pro-Thr + H2O -> Ala-Leu-Glu-Arg-Thr-Phe + Phe(NO2)-Ser-Phe-Pro-Thr [Tyas 1998, Hill 1994]; Leu-Glu-Arg-Val-Phe-Phe(NO2)-Ser-Phe + H2O -> Leu-Glu-Arg-Val-Phe + Phe(NO2)-Ser-Phe [Tyas 1998]; Lys-Pro-Ile-Lys-Phe-Phe(NO2)-Arg-Leu + H2O -> Lys-Pro-Ile-Lys-Phe + Phe(NO2)-Arg-Leu [Tyas 1998, Hill 1994, Westling 1999]; Lys-Pro-Ile-Val-Phe-Phe(NO2)-Arg-Leu + H2O -> Lys-Pro-Ile-Val-Phe + Phe(NO2)-Arg-Leu [Tyas 1998, Hill 1994]; the enzyme has a preference for a small hydrophobic residue in the P3 position of the substrate. The S2 and S3 subsites of plasmepsin II are hydrophobic in nature and on this basis the hemoglobin-related substrate, with Arg and Thr in the P3 and P2 positions respectively may not represent the optimal substrate [Tyas 1998]; Lys-Glu-Phe-Ile-Phe-Phe(NO2)-Ala-Leu-Lys + H2O -> Lys-Glu-Phe-Ile-Phe + Phe(NO2)-Ala-Leu-Lys [Moon 1997]; Ala-Leu-Glu-Arg-Thr-Phe-Leu-Ser-Phe-Pro-Thr + H2O -> Ala-Leu-Glu-Arg-Thr-Phe + Leu-Ser-Phe-Pro-Thr [Hill 1994]; Ala-Leu-Glu-Arg-Nle-Phe-Phe(NO2)-Ser-Phe-Pro + H2O -> Ala-Leu-Glu-Arg-Nle-Phe + Phe(NO2)-Ser-Phe-Pro [Westling 1999]; Lys-Ala-Ile-Glu-Phe-Phe(NO2)-Arg-Leu + H2O -> Lys-Ala-Ile-Glu-Phe + Phe(NO2)-Arg-Leu [Westling 1999]; Lys-Asp-Ile-Glu-Phe-Phe(NO2)-Arg-Leu + H2O -> Lys-Asp-Ile-Glu-Phe + Phe(NO2)-Arg-Leu [Westling 1999]
Substrates and products in Plasmodium falciparum: Lys-Glu-Phe-Val-Lys-Phe(NO2)-Ala-Leu-Lys + H2O -> Lys-Glu-Phe-Val-Lys + Phe(NO2)-Ala-Leu-Lys + [Westling 1999]; Lys-Glu-Phe-Val-Lys-Phe(NO2)-Ala-Leu-Lys + H2O -> ? [Westling 1999]; Lys-Lys-Ile-Glu-Phe-Phe(NO2)-Arg-Leu + H2O -> Lys-Lys-Ile-Glu-Phe + Phe(NO2)-Arg-Leu [Westling 1999]; Lys-Phe-Ile-Glu-Phe-Phe(NO2)-Arg-Leu + H2O -> Lys-Phe-Ile-Glu-Phe + Phe(NO2)-Arg-Leu [Westling 1999]; Lys-Pro-Ala-Glu-Phe-Phe(NO2)-Arg-Leu + H2O -> Lys-Pro-Ala-Glu-Phe + Phe(NO2)-Arg-Leu [Westling 1999]; Lys-Pro-Asp-Glu-Phe-Phe(NO2)-Arg-Leu + H2O -> Lys-Pro-Asp-Glu-Phe + Phe(NO2)-Arg-Leu [Westling 1999]; Lys-Pro-Ile-Ala-Phe-Phe(NO2)-Arg-Leu + H2O -> Lys-Pro-Ile-Ala-Phe + Phe(NO2)-Arg-Leu [Westling 1999]; Lys-Pro-Ile-Asp-Phe-Phe(NO2)-Arg-Leu + H2O -> Lys-Pro-Ile-Asp-Phe + Phe(NO2)-Arg-Leu [Westling 1999]; Lys-Pro-Ile-Glu-Phe-Phe(NO2)-Ala-Leu + H2O -> Lys-Pro-Ile-Glu-Phe + Phe(NO2)-Ala-Leu [Westling 1999]; Lys-Pro-Ile-Glu-Phe-Phe(NO2)-Arg-Arg + H2O -> Lys-Pro-Ile-Glu-Phe + Phe(NO2)-Arg-Arg [Westling 1999]; Lys-Pro-Ile-Glu-Phe-Phe(NO2)-Arg-Asp + H2O -> Lys-Pro-Ile-Glu-Phe + Phe(NO2)-Arg-Asp [Westling 1999]; Lys-Pro-Ile-Glu-Phe-Phe(NO2)-Arg-Ile + H2O -> Lys-Pro-Ile-Glu-Phe + Phe(NO2)-Arg-Ile [Westling 1999]; Lys-Pro-Ile-Glu-Phe-Phe(NO2)-Arg-Leu + H2O -> Lys-Pro-Ile-Glu-Phe + Phe(NO2)-Arg-Leu [Westling 1999]; Lys-Pro-Ile-Glu-Phe-Phe(NO2)-Arg-Ser + H2O -> Lys-Pro-Ile-Glu-Phe + Phe(NO2)-Arg-Ser [Westling 1999]; Lys-Pro-Ile-Glu-Phe-Phe(NO2)-Arg-Val + H2O -> Lys-Pro-Ile-Glu-Phe + Phe(NO2)-Arg-Val [Westling 1999]; Lys-Pro-Ile-Glu-Phe-Phe(NO2)-Glu-Leu + H2O -> Lys-Pro-Ile-Glu-Phe + Phe(NO2)-Glu-Leu [Westling 1999]; Lys-Pro-Ile-Glu-Phe-Phe(NO2)-Lys-Leu + H2O -> Lys-Pro-Ile-Glu-Phe + Phe(NO2)-Lys-Leu [Westling 1999]; Lys-Pro-Ile-Glu-Phe-Phe(NO2)-Ser-Leu + H2O -> Lys-Pro-Ile-Glu-Phe + Phe(NO2)-Ser-Leu [Westling 1999]; Lys-Pro-Ile-Glu-Phe-Phe(NO2)-Val-Leu + H2O -> Lys-Pro-Ile-Glu-Phe + Phe(NO2)-Val-Leu [Westling 1999]; Lys-Pro-Ile-Leu-Phe-Phe(NO2)-Arg-Leu + H2O -> Lys-Pro-Ile-Leu-Phe + Phe(NO2)-Arg-Leu [Westling 1999]; Lys-Pro-Ile-Nle-Phe-Phe(NO2)-Arg-Leu + H2O -> Lys-Pro-Ile-Nle-Phe + Phe(NO2)-Arg-Leu [Westling 1999]; Lys-Pro-Ile-Ser-Phe-Phe(NO2)-Arg-Leu + H2O -> Lys-Pro-Ile-Ser-Phe + Phe(NO2)-Arg-Leu [Westling 1999]; Lys-Pro-Lys-Glu-Phe-Phe(NO2)-Arg-Leu + H2O -> Lys-Pro-Lys-Glu-Phe + Phe(NO2)-Arg-Leu [Westling 1999]; Lys-Pro-Phe-Glu-Phe-Phe(NO2)-Arg-Leu + H2O -> Lys-Pro-Phe-Glu-Phe + Phe(NO2)-Arg-Leu [Westling 1999]; Lys-Pro-Ser-Glu-Phe-Phe(NO2)-Arg-Leu + H2O -> Lys-Pro-Ser-Glu-Phe + Phe(NO2)-Arg-Leu [Westling 1999]
Substrates and products in Plasmodium falciparum: Lys-Ser-Ile-Glu-Phe-Phe(NO2)-Arg-Leu + H2O -> Lys-Ser-Ile-Glu-Phe + Phe(NO2)-Arg-Leu [Westling 1999]; actin + H2O -> ? [Le Bonniec 1999]; GST-SH3 peptide + H2O -> ? (Y-/-V and L-/-L are major cleavage sites) [Le Bonniec 1999]; protein 4.1 + H2O -> ? [Le Bonniec 1999]; spectrin + H2O -> ? (recombinant plasmepsin II hydrolyzes native spectrin at pH 6.8) [Le Bonniec 1999]; Hemoglobin + H2O -> ? [Kim 2006, Mohapatra 2010, Mishra 2018]; 4-(4-dimethylaminophenylazo)benzoyl-CH2-CH2-CO-ALERMFLSFP-diaminopimelate-5-[(2-aminoethyl)amino]naphthalene-1-sulfonic acid + H2O -> ? [Istvan 2005]; 4-(4-dimethylaminophenylazo)benzoyl-CH2-CH2-CO-CO-ALERMFLSFP-diaminopimelate-5-[(2-aminoethyl)amino]naphthalene-1-sulfonic acid + H2O -> ? [Istvan 2005]; 4-(4-dimethylaminophenylazo)benzoyl-CH2-CH2-CO-ERMFLSFP-diaminopimelate-5-[(2-aminoethyl)amino]naphthalene-1-sulfonic acid + H2O -> ? [Istvan 2005]; Hemoglobin + H2O -> ? (cleaves native hemoglobin and loosely folded alpha-chain) [Istvan 2005]; Lys-Pro-Ile-Leu-Phe-Nph-Arg-Leu + H2O -> ? (chromogenic peptide substrate) [DellAgli 2006]; Arg-Gln-Phe-Phe(p-NO2)-Ile-Thr + H2O -> Arg-Gln-Phe + Phe(p-NO2)-Ile-Thr [Luksch 2008]; Ala-Leu-Glu-Arg-Thr-Phe-Phe(p-NO2)-Ser-Phe-Pro-Thr + H2O -> Ala-Leu-Glu-Arg-Thr-Phe + Phe(p-NO2)-Ser-Phe-Pro-Thr [Hidaka 2008]; Leu-Ser-Phe(NO2)-Nle-Ala-Leu-OMe + H2O -> ? [Ramirez 2009]; DABCYL-Glu-Arg-Nle-Phe-Leu-Ser-Phe-Pro-EDANS + H2O -> ? (FRET substrate, substrate is designed to mimic the hemoglobin cleavage site. The substrate is conjugated with the fluorescent donor EDANS and the quencher DABCYL) [Degliesposti 2009]; Abz-Thr-Ile-Nle-(4-nitro)Phe-Gln-Arg-NH2 + H2O -> Abz-Thr-Ile-Nle + (4-nitro)Phe-Gln-Arg-NH2 [Luksch 2010]; Hemoglobin + H2O -> ? (bovine and human hemoglobin are used) [Marcoux 2010]; Myoglobin + H2O -> ? (horse myoglobin is used) [Marcoux 2010]; p47phox-PX + H2O -> ? (PX domain of p47phox, a cytosolic factor of the neutrophil NADPH oxydase is digested) [Marcoux 2010]; Lys-Glu-Phe-Val-Phe-4-nitrophenylalanine-Ala-Leu-Lys + H2O -> ? [Mohapatra 2010]; EDANS-CO-CH2-CH2-COALERMFLSFP-diaminopimelate-(DABCYL)OH + H2O -> ? [Gupta 2010]; EDANS-CO-CH2-CH2-CO-Ala-Leu-Glu-Arg-Met-Phe-Leu-Ser-Phe-Pro-Dap-(DABCYL)-OH + H2O -> ? (quenched fluorescent peptide substrate) [Parr-Vasquez 2010]; EDANS-CO-CH2-CH2-CO-L-Ala-L-Leu-L-Glu-L-Arg-L-Met-L-Phe-L-Leu-L-Ser-L-Phe-L-Pro-Dap(DABCYL)-OH + H2O -> ? [Xiao 2011]; DABCYL-L-Glu-L-Arg-L-Nle-L-Phe-L-Leu-L-Ser-L-Phe-L-Pro-EDANS + H2O -> ? (FRET-based substrate) [Saify 2012]
Substrates and products in Plasmodium falciparum: EDANS-CO-CH2-CH2-CO-Ala-Leu-Glu-Arg-Met-Phe-Leu-Ser-Phe-Pro-Dap-(DABCYL)-OH + H2O -> ? [Mishra 2018]; Lys-Pro-Ile-Glu-Phe-NO2Phe-Arg-Leu + H2O -> Lys-Pro-Ile-Glu-Phe + NO2Phe-Arg-Leu [Singh 2015]
Inhibitors (-) in Plasmodium falciparum: Chloroquine-hemin complex [Gluzman 1994]; pepstatin (most selective inhibitor) [Gluzman 1994]; (2R,3R,4R,5R)-N1,N6-bis[(1S,2R)-2-hydroxy-1-indanyl]-2,5-bis[(2E)-3-(2,4-dimethoxy-3,5-pyrimidin)-2-propenyl-oxy]-3,4-dihydroxyhexane-1,6-diamide [Ersmark 2004]; (2R,3R,4R,5R)-N1,N6-bis[(1S,2R)-2-hydroxy-1-indanyl]-2,5-bis[(2E)-3-(2,5-dimethyl-3,4-oxazol)-2-propenyloxy]-3,4-dihydroxyhexane-1,6-diamide [Ersmark 2004]; (2R,3R,4R,5R)-N1,N6-bis[(1S,2R)-2-hydroxy-1-indanyl]-2,5-bis[(2E)-3-(3,4-methylenedioxyphenyl)-2-propenyloxy]-3,4-dihydroxyhexane-1,6-diamide [Ersmark 2004]; (2R,3R,4R,5R)-N1,N6-bis[(1S,2R)-2-hydroxy-1-indanyl]-2,5-bis[(2E)-3-(3-thienyl)-2-propenyloxy]-3,4-dihydroxyhexane-1,6-diamide [Ersmark 2004]; (2R,3R,4R,5R)-N1,N6-bis[(1S,2R)-2-hydroxy-1-indanyl]-2,5-bis[(2E)-3-(4-acetylphenyl)-2-propenyloxy]-3,4-dihydroxyhexane-1,6-diamide [Ersmark 2004]; (2R,3R,4R,5R)-N1,N6-bis[(1S,2R)-2-hydroxy-1-indanyl]-2,5-bis[(2E)-3-(4-fluorophenyl)-2-propenyloxy]-3,4-dihydroxyhexane-1,6-diamide [Ersmark 2004]; (2R,3R,4R,5R)-N1,N6-bis[(1S,2R)-2-hydroxy-1-indanyl]-2,5-bis[(2E)-3-(4-tolyl)-2-propenyloxy]-3,4-dihydroxyhexane-1,6-diamide [Ersmark 2004]; (2R,3R,4R,5R)-N1,N6-bis[(1S,2R)-2-hydroxy-1-indanyl]-2,5-bis[(2E)-3-bromo-2-propenyloxy]-3,4-dihydroxyhexane-1,6-diamide [Ersmark 2004]; (2R,3R,4R,5R)-N1,N6-bis[(1S,2R)-2-hydroxy-1-indanyl]-2,5-bis[(2E)-3-phenyl-2-propenyloxy]-3,4-dihydroxyhexane-1,6-diamide [Ersmark 2004]; (2R,3R,4R,5R)-N1,N6-bis[(1S,2R)-2-hydroxy-1-indanyl]-2,5-bis[(2E)-5-phenyl-pent-2-en-4-ynyl]-3,4-dihydroxyhexane-1,6-diamide [Ersmark 2004]; (2R,3R,4R,5R)-N1,N6-bis[(1S,2R)-2-hydroxy-1-indanyl]-2,5-bis[(2E)-5-trimethylsilyl-pent-2-en-4-ynyl]-3,4-dihydroxyhexane-1,6-diamide [Ersmark 2004, Dame 1994]; (2R,3R,4R,5R)-N1,N6-bis[(1S,2R)-2-hydroxy-1-indanyl]-2,5-bis[(2E)-pent-2-en-4-ynyl]-3,4-dihydroxyhexane-1,6-diamide [Ersmark 2004]; (2R,3R,4R,5R)-N1,N6-bis[(1S,2R)-2-hydroxy-1-indanyl]-2,5-bis[(2E,4E)-5-(methoxycarbonyl)-pent-2,4-dienyloxy]-3,4-dihydroxyhexane-1,6-diamide [Ersmark 2004]; (2R,3R,4R,5R)-N1,N6-bis[(1S,2R)-2-hydroxy-1-indanyl]-2,5-bis[(2E,4E)-5-phenyl-pentadienyloxy]-3,4-dihydroxyhexane-1,6-diamide [Ersmark 2004]; 2,5-Bis-allyloxy-3,4-dihydroxy-hexanedioic acid bis-[(2-hydroxy-indan-1-yl)-amide] [Ersmark 2004]; 2,5-Bis-benzyloxy-3,4-dihydroxy-hexanedioic acid bis-[(2-hydroxy-indan-1-yl)-amide] [Ersmark 2004]; N-[1-Benzyl-3-(2-biphenyl-4-yl-1-carbamoyl-ethylamino)-2-hydroxy-propyl]-2-(3-1H-indol-3-yl-propionylamino)-3-methyl-butyramide [Ersmark 2004]
Inhibitors (-) in Plasmodium falciparum: 17-benzyl-14-[2-(3,3-dimethyl-butyrylamino)-3-methyl-butyrylamino]-18-hydroxy-2-isopropyl-3,8,15,20-tetraoxo-1,4,9,16-tetraaza-cycloicosane-5-carboxylic acid carbamoylmethyl-amide [Berry 2000]; none of the inhibitors analyzed to date have sufficient selectivity for plasmepsin I and II, compared to their human counterparts [Berry 2000]; piperidine-4-carboxylic acid [3-[2-(3-chloro-phenoxy)-acetylamino]-2-hydroxy-4-phenyl-butyl]-[2-(4-methoxy-phenyl)-ethyl]-amide [Berry 2000, Haque 1999]; Piperidine-4-carboxylic acid {3-[2-(3-chloro-phenoxy)-acetylamino]-2-hydroxy-4-phenyl-butyl}-[2-(4-methoxy-phenyl)-ethyl]-amide [Berry 2000, Haque 1999]; PS-273800 [Berry 2000]; Ro40-5576 [Berry 2000, Moon 1998, Tyas 1999, Tyas 1998, Moon 1997]; (2R,3R)-4-(N-benzyl-N'-benzyloxycarbonyl-hydrazino)-2-(4-bromobenzyloxy)-3-hydroxy-N-((1S,2R)-2-hydroxyindan-1-yl)-butyramide (0.005 mM, 25% inhibition) [Dahlgren 2003]; (2R,3R)-4-(N-benzyl-N'-benzyloxycarbonyl-hydrazino)-2-(4-bromobenzyloxy)-3-hydroxy-N-(2-piperidin-1-yl-ethyl)-butyramide (0.005 mM, 68% inhibition) [Dahlgren 2003]; (2R,3R)-4-(N-benzyl-N'-benzyloxycarbonyl-hydrazino)-2-(4-bromobenzyloxy)-3-hydroxy-N-(2-piperidin-1-ylethyl)-butyramide (0.005 mM, 74% inhibition) [Dahlgren 2003]; (2R,3R)-4-(N-benzyl-N'-benzyloxycarbonyl-hydrazino)-2-(4-bromobenzyloxy)-3-hydroxy-N-(pyridin-3-yl-methyl)-butyramide (0.005 mM, 39% of maximal activity) [Dahlgren 2003]; (2R,3R)-4-(N-benzyloxycarbonylbenzylamino)-2-(4-bromobenzyloxy)-3-hydroxy-N-(2-piperidin-1-yl-ethyl)-butyramide (0.005 mM, 40% inhibition) [Dahlgren 2003]; (2R,3R)-4-(N-benzyloxycarbonylbenzylamino)-2-(4-bromobenzyloxy)-3-hydroxy-N-(pyridin-3-yl-methyl)-butyramide (0.005 mM, 54% inhibition) [Dahlgren 2003]; (2R,3R)-4-[((S)-2-N-benzyloxycarbonylamino-3-methylbutyryl)-benzylamino]-2-(4-bromobenzyloxy)-3-hydroxy-N-(2-piperidin-1-yl-ethyl)-butyramide (0.005 mM, 43% inhibition) [Dahlgren 2003]; (2R,3R)-4-[((S)-2-N-benzyloxycarbonylamino-3-methylbutyryl)-benzylamino]-2-(4-bromobenzyloxy)-3-hydroxy-N-(pyridin-3-yl-methyl)-butyramide (0.005 mM, 64% inhibition) [Dahlgren 2003]; (2R,3R)-4-[N-benzyl-N'-((S)-2-benzyloxycarbonylamino-3-methyl-butyryl)-hydrazino]-2-(4-bromobenzyloxy)-3-hydroxy-N-(pyridin-3-yl-methyl)-butyramide (0.005 mM, 50% inhibition) [Dahlgren 2003]; (2R,3R)-4-[N-benzyl-N'-((S)-2-tert-butyloxycarbonyl-amino-3-methyl-butyryl)-hydrazino]-2-(4-bromobenzyloxy)-3-hydroxy-N-((1S,2R)-2-hydroxy-indan-1-yl)-butyramide (0.005 mM, 49% inhibition) [Dahlgren 2003]
Inhibitors (-) in Plasmodium falciparum: (2S,3R)-4-(N-benzyl-N'-benzyloxycarbonyl-hydrazino)-2-(4-bromobenzyloxy)-3-hydroxy-N-(2-piperidin-1-yl-ethyl)-butyramide (0.005 mM, 35% inhibition) [Dahlgren 2003]; (2S,3S)-4-(N-benzyl-N'-benzyloxycarbonyl-hydrazino)-2-(4-bromobenzyloxy)-3-hydroxy-N-(2-piperidin-1-yl-ethyl)-butyramide (0.005 mM, 20% inhibition) [Dahlgren 2003]; Ro40-4388 [Moon 1998, Tyas 1999, Tyas 1998, Moon 1997]; (2S,5S,6R)-3-aza-2-(p-bromobenzyl)-5-hydroxy-7-phenyl-6-[(picolyl-L-valinyl)amino]heptanoyl amide [Noteberg 2003]; (2S,5S,6R)-3-aza-2-[m-(m-aminophenyl)benzyl]-5-hydroxy-7-phenyl-6-[(picolyl-L-valinyl)amino]heptanoyl amide [Noteberg 2003]; (2S,5S,6R)-3-aza-2-[m-(p-methylphenyl)benzyl]-5-hydroxy-7-phenyl-6-[(picolyl-L-valinyl)amino]heptanoyl amide [Noteberg 2003]; (2S,5S,6R)-3-aza-2-[p-(m-aminophenyl)benzyl]-5-hydroxy-7-phenyl-6-[(picolyl-L-valinyl)amino]heptanoyl amide [Noteberg 2003]; (2S,5S,6R)-3-aza-2-[p-(p-methylphenyl)benzyl]-5-hydroxy-7-phenyl-6-[(picolyl-L-valinyl)amino]heptanoyl amide [Noteberg 2003]; (2S,5S,6R)-3-aza-5-hydroxy-2-[m-(o-methoxyphenyl)-benzyl]-7-phenyl-6-[(picolyl-L-valinyl)amino]heptanoyl amide [Noteberg 2003]; (2S,5S,6R)-3-aza-5-hydroxy-2-[p-(o-methoxyphenyl)-benzyl]-7-phenyl-6-[(picolyl-L-valinyl)amino]heptanoyl amide [Noteberg 2003]; (2S,5S,6R)-3-aza-5-hydroxy-7-phenyl-2-(m-phenylbenzyl)-6-[(picolyl-L-valinyl)amino]heptanoyl amide [Noteberg 2003]; (2S,5S,6R)-3-aza-5-hydroxy-7-phenyl-2-(p-phenylbenzyl)-6-[(picolyl-L-valinyl)amino]heptanoyl amide [Noteberg 2003]; (2S,5S,6R)-3-aza-5-hydroxy-7-phenyl-6-[(picolyl-L-valinyl)amino]-2-(m-(trifluoromethanesulfonyloxy)benzyl)-heptanoyl amide [Noteberg 2003]; (5S)-1-[(2S,3R)-2-hydroxy-4-phenyl-3-[(picolyl-L-valinyl)amino]butyl]-5-(p-phenylbenzyl)imidazolidine-2,4-dione [Noteberg 2003]; (5S)-5-(p-bromobenzyl)-1-[(2S,3R)-2-hydroxy-4-phenyl-3-[(picolyl-L-valinyl)amino]butyl]imidazoline-2,4-dione [Noteberg 2003]; pepstatin [Siripurkpong 2002, Dame 1994, Salas 2004, Friedman 2009]; SC-50083 (IC50: 0.0003467 mM) [Siripurkpong 2002]; Iva-Val-Val-Sta-Ala-Sta [Tyas 1999]; N'1-[(E)-(2,3-dihydroxyphenyl)methylidene]-N'3-[(Z)-(2,3-dihydroxyphenyl)methylidene]benzene-1,3-dicarbohydrazide [Tyas 1998, Moon 1997]; Ro17-7109 [Moon 1997]; Ac-Val-Val-Sta-Ala-Sta (IC50: 0.6 nM) [Hill 1994]; butyloxycarbonyl-His-Pro-Phe-His-Leu-PSI[CH(OH)-CH2]-Val-Ile-His (IC50: 150 nM) [Hill 1994]; butyloxycarbonyl-His-Pro-Phe-His-Sta-Leu-Phe-NH2 (IC50: 1000 nM) [Hill 1994]; Iva-Val-Val-Sta-Ala-Sta (IC50: 0.1 nM) [Hill 1994]
Inhibitors (-) in Plasmodium falciparum: Lac-Val-Sta-Ala-Sta (IC50: 100 mM) [Hill 1994]; pepstatin A [Asojo 2002, Kim 2006, Ersmark 2006b, Degliesposti 2009, Mohapatra 2010, Mishra 2018, Huizing 2015, Rasina 2016]; rs367 [Asojo 2002]; rs370 [Asojo 2002]; EH48 [Asojo 2003]; 1-acetyl-piperidine-4-carboxylic acid (2-benzo[1,3]dioxol-5-yl-ethyl)-[3-(4-benzyloxy-3,5-dimethoxy-benzoylamino)-2-hydroxy-4-phenyl-butyl]-amide [Haque 1999]; 1-acetyl-piperidine-4-carboxylic acid (2-benzo[1,3]dioxol-5-yl-ethyl)-[3-[2-(3-chloro-phenoxy)-acetylamino]-2-hydroxy-4-phenyl-butyl]-amide [Haque 1999]; 1-acetyl-piperidine-4-carboxylic acid (2-benzo[1,3]dioxol-5-yl-ethyl)-[3-[2-(3-chloro-phenylamino)-acetylamino]-2-hydroxy-4-phenyl-butyl]-amide [Haque 1999]; 1-Acetyl-piperidine-4-carboxylic acid (2-benzo[1,3]dioxol-5-yl-ethyl)-{3-[2-(3-chloro-phenoxy)-acetylamino]-2-hydroxy-4-phenyl-butyl}-amide [Haque 1999]; 1-Acetyl-piperidine-4-carboxylic acid (2-benzo[1,3]dioxol-5-yl-ethyl)-{3-[2-(3-chloro-phenylamino)-acetylamino]-2-hydroxy-4-phenyl-butyl}-amide [Haque 1999]; 1-methyl-piperidine-4-carboxylic acid (2-benzo[1,3]dioxol-5-yl-ethyl)-(3-[2-(3-chloro-phenoxy)-acetylamino]-2-hydroxy-4-phenyl-butyl)-amide [Haque 1999]; 1-Methyl-piperidine-4-carboxylic acid (2-benzo[1,3]dioxol-5-yl-ethyl)-{3-[2-(3-chloro-phenoxy)-acetylamino]-2-hydroxy-4-phenyl-butyl}-amide [Haque 1999]; 1-Methyl-piperidine-4-carboxylic acid [3-(4-benzyloxy-3,5-dimethoxy-benzoylamino)-2-hydroxy-4-phenyl-butyl]-[2-(4-methoxy-phenyl)-ethyl]-amide [Haque 1999]; 1-methyl-piperidine-4-carboxylic acid [3-[2-(3-chloro-phenoxy)-acetylamino]-2-hydroxy-4-phenyl-butyl]-[2-(4-methoxy-phenyl)-ethyl]-amide [Haque 1999]; 1-Methyl-piperidine-4-carboxylic acid {3-[2-(3-chloro-phenoxy)-acetylamino]-2-hydroxy-4-phenyl-butyl}-[2-(4-methoxy-phenyl)-ethyl]-amide [Haque 1999]; 17-Benzyl-14-[2-(3,3-dimethyl-butyrylamino)-3-methyl-butyrylamino]-18-hydroxy-2-isopropyl-3,8,15,20-tetraoxo-1,4,9,16tetraaza-cycloicosane-5-carboxylic acid carbamoylmethyl-amide [Haque 1999]; single-digit nanomolar, low-molecular-weight inhibitors [Haque 1999]; N-(2-benzo[1,3]dioxol-5-yl-ethyl)-N-[3-[2-(2,5-dimethyl-phenoxy)-acetylamino]-2-hydroxy-4-phenyl-butyl]-3-(dioxo-1,3-dihydro-isoindol-2-yl)-propionamide [Haque 1999]; N-(2-benzo[1,3]dioxol-5-yl-ethyl)-N-[3-[2-(3-chloro-phenoxy)-acetylamino]-2-hydroxy-4-phenyl-butyl]-3-(dioxo-1,3-dihydro-isoindol-2-yl)-propionamide [Haque 1999]; N-(2-Benzo[1,3]dioxol-5-yl-ethyl)-N-{3-[2-(2,5-dimethyl-phenoxy)-acetylamino]-2-hydroxy-4-phenyl-butyl}-3-(dioxo-1,3-dihydro-isoindol-2-yl)-propionamide [Haque 1999]

References:
[Gluzman 1994] Gluzman, I.Y.; Francis, S.E.; Oksman, A.; Smith, C.E.; Duffin, K.L.; Goldberg, D.E. Order and specificity of the Plasmodium falciparum hemoglobin degradation pathway (1994), J. Clin. Invest., 93, 1602-1608.
[Ersmark 2004] Ersmark, K.; Feierberg, I.; Bjelic, S.; Hamelink, E.; Hackett, F.; Blackman, M.J.; Hulten, J.; Samuelsson, B.; Aqvist, J.; Hallberg, A. Potent inhibitors of the Plasmodium falciparum enzymes plasmepsin I and II devoid of cathepsin D inhibitory activity (2004), J. Med. Chem., 47, 110-122.
[Berry 2000] Berry, C. Plasmepsins as antimalarial targets (2000), Curr. Opin. Drug Discov. Devel., 3, 624-629.
[Dahlgren 2003] Dahlgren, A.; Kvarnstrom, I.; Vrang, L.; Hamelink, E.; Hallberg, A.; Rosenquist, A.; Samuelsson, B. New inhibitors of the malaria aspartyl proteases plasmepsin I and II (2003), Bioorg. Med. Chem., 11, 3423-3437.
[Francis 1997] Francis, S.E.; Banerjee, R.; Goldberg, D.E. Biosynthesis and maturation of the malaria aspartic hemoglobinases plasmepsins I and II (1997), J. Biol. Chem., 272, 14961-14968.
[Moon 1998] Moon, R.P.; Bur, D.; Loetscher, H.; D'Arcy, A.; Tyas, L.; Oefner, C.; Grueninger-Leitch, F.; Mona, D.; Rupp, K.; Dorn, A.; Matile, H.; Certa, U.; Berry, C.; Kay, J.; Ridley, R.G. Studies on plasmepsins I and II from the malarial parasite Plasmodium falciparum and their exploitation as drug targets (1998), Adv. Exp. Med. Biol., 436, 397-406.
[Noteberg 2003] Noteberg, D.; Hamelink, E.; Hulten, J.; Wahlgren, M.; Vrang, L.; Samuelsson, B.; Hallberg, A. Design and synthesis of plasmepsin I and plasmepsin II inhibitors with activity in Plasmodium falciparum-infected cultured human erythrocytes (2003), J. Med. Chem., 46, 734-746.
[Siripurkpong 2002] Siripurkpong, P.; Yuvaniyama, J.; Wilairat, P.; Goldberg, D.E. Active Site Contribution to Specificity of the Aspartic Proteases Plasmepsins I and II (2002), J. Biol. Chem., 277, 41009-41013.
[Tyas 1999] Tyas, L.; Gluzman, I.; Moon, R.P.; Rupp, K.; Westling, J.; Ridley, R.G.; Kay, J.; Goldberg, D.E.; Berry, C. Naturally-occurring and recombinant forms of the aspartic proteinases plasmepsins I and II from the human malaria parasite Plasmodium falciparum (1999), FEBS Lett., 454, 210-214.
[Tyas 1998] Tyas, L.; Moon, R.P.; Loetscher, H.; Dunn, B.M.; Kay, J.; Ridley, R.G.; Berry, C. Plasmepsins I and II from the malarial parasite Plasmodium falciparum (1998), Adv. Exp. Med. Biol., 436, 407-411.
[Moon 1997] Moon, R.P.; Tyas, L.; Certa, U.; Rupp, K.; Bur, D.; Jacquet, C.; Matile, H.; Loetscher, H.; Grueninger-Leitch, F.; et al. Expression and characterization of plasmepsin I from Plasmodium falciparum (1997), Eur. J. Biochem., 244, 552-560.
[Hill 1994] Hill, J.; Tyas, L.; Phylip, L.H.; Kay, J.; Dunn, B.M.; Berry, C. High level expression and characterisation of plasmepsin II, an aspartic proteinase from Plasmodium falciparum (1994), FEBS Lett., 352, 155-158.
[Dame 1994] Dame, J.B.; Reddy, G.R.; Yowell, C.A.; Dunn, B.M.; Kay, J.; Berry, C. Sequence, expression and modeled structure of an aspartic proteinase from the human malaria parasite Plasmidum falciparum (1994), Mol. Biochem. Parasitol., 64, 177-190.
[Bernstein 1999] Bernstein, N.K.; Cherney, M.M.; Loetscher, H.; Ridley, R.G.; James, M.N.G. Crystal structure of the novel aspartic proteinase zymogen proplasmepsin II from Plasmodium falciparum (1999), Nat. Struct. Biol., 6, 32-37.
[Asojo 2002] Asojo, O.A.; Afonina, E.; Gulnik, S.V.; Yu, B.; Erickson, J.W.; Randad, R.; Medjahed, D.; Silva, A.M. Structures of Ser205 mutant plasmepsin II from Plasmodium falciparum at 1.8 A in complex with the inhibitors rs367 and rs370 (2002), Acta Crystallogr. Sect. D, 58, 2001-2008.
[Asojo 2003] Asojo, O.A.; Gulnik, S.V.; Afonina, E.; Yu, B.; Ellman, J.A.; Haque, T.S.; Silva, A.M. Novel uncomplexed and complexed structures of plasmepsin II, an aspartic protease from Plasmodium falciparum (2003), J. Mol. Biol., 327, 173-181.
[Westling 1999] Westling, J.; Cipullo, P.; Hung, S.H.; Saft, H.; Dame, J.B.; Dunn, B.M. Active site specificity of plasmepsin II (1999), Protein Sci., 8, 2001-2009.
[Haque 1999] Haque, T.S.; Skillman, A.G.; Lee, C.E.; Habashita, H.; Gluzman, I.Y.; Ewing, T.J.; Goldberg, D.E.; Kuntz, I.D.; Ellman, J.A. Potent, low-molecular-weight non-peptide inhibitors of malarial aspartyl protease plasmepsin II (1999), J. Med. Chem., 42, 1428-1440.
[Le Bonniec 1999] Le Bonniec, S.; Deregnaucourt, C.; Redeker, V.; Banerjee, R.; Grellier, P.; Goldberg, D.E.; Schrevel, J. Plasmepsin II, an acidic hemoglobinase from the Plasmodium falciparum food vacuole, is active at neutral pH on the host erythrocyte membrane skeleton (1999), J. Biol. Chem., 274, 14218-14223.
[Ersmark 2006a] Ersmark, K.; Nervall, M.; Gutierrez-de-Teran, H.; Hamelink, E.; Janka, L.K.; Clemente, J.C.; Dunn, B.M.; Gogoll, A.; Samuelsson, B.; Qvist, J.; Hallberg, A. Macrocyclic inhibitors of the malarial aspartic proteases plasmepsin I, II, and IV (2006), Bioorg. Med. Chem., 14, 2197-2208.
[Romeo 2004] Romeo, S.; DellAgli, M.; Parapini, S.; Rizzi, L.; Galli, G.; Mondani, M.; Sparatore, A.; Taramelli, D.; Bosisio, E. Plasmepsin II inhibition and antiplasmodial activity of Primaquine-Statine double-drugs (2004), Bioorg. Med. Chem. Lett., 14, 2931-2934.
[Corminboeuf 2006] Corminboeuf, O.; Dunet, G.; Hafsi, M.; Grimont, J.; Grisostomi, C.; Meyer, S.; Binkert, C.; Bur, D.; Jones, A.; Prade, L.; Brun, R.; Boss, C. Inhibitors of plasmepsin II-potential antimalarial agents (2006), Bioorg. Med. Chem. Lett., 16, 6194-6199.
[Boss 2004] Boss, C.; Richard-Bildstein, S.; Furnari, R.; Bourgeois, J.; Corminboeuf, O.; Grisostomi, C.; Coppex, L.; Harris, L.; Prade, L.; Meyer, S.; Binkert, C.; Fischli, W.; Brun, R.; Weller, T. Inhibitors of plasmepsin II - potential antimalarial agents (2004), Chimia, 58, 634-639.
[Kim 2006] Kim, Y.M.; Lee, M.H.; Piao, T.G.; Lee, J.W.; Kim, J.H.; Lee, S.; Choi, K.M.; Jiang, J.H.; Kim, T.U.; Park, H. Prodomain processing of recombinant plasmepsin II and IV, the aspartic proteases of Plasmodium falciparum, is auto- and trans-catalytic (2006), J. Biochem., 139, 189-195.
[Prade 2005] Prade, L.; Jones, A.F.; Boss, C.; Richard-Bildstein, S.; Meyer, S.; Binkert, C.; Bur, D. X-ray structure of plasmepsin II complexed with a potent achiral inhibitor (2005), J. Biol. Chem., 280, 23837-23843.
[Istvan 2005] Istvan, E.S.; Goldberg, D.E. Distal substrate interactions enhance plasmepsin activity (2005), J. Biol. Chem., 280, 6890-6896.
[Klemba 2004] Klemba, M.; Beatty, W.; Gluzman, I.; Goldberg, D.E. Trafficking of plasmepsin II to the food vacuole of the malaria parasite Plasmodium falciparum (2004), J. Cell Biol., 164, 47-56.
[Johansson 2004] Johansson, P.O.; Chen, Y.; Belfrage, A.K.; Blackman, M.J.; Kvarnstroem, I.; Jansson, K.; Vrang, L.; Hamelink, E.; Hallberg, A.; Rosenquist, A.; Samuelsson, B. Design and synthesis of potent inhibitors of the malaria aspartyl proteases plasmepsin I and II. Use of solid-phase synthesis to explore novel statine motifs (2004), J. Med. Chem., 47, 3353-3366.
[Johansson 2005] Johansson, P.O.; Lindberg, J.; Blackman, M.J.; Kvarnstroem, I.; Vrang, L.; Hamelink, E.; Hallberg, A.; Rosenquist, A.; Samuelsson, B. Design and synthesis of potent inhibitors of plasmepsin I and II: X-ray crystal structure of inhibitor in complex with plasmepsin II (2005), J. Med. Chem., 48, 4400-4409.
[Kiso 2004] Kiso, A.; Hidaka, K.; Kimura, T.; Hayashi, Y.; Nezami, A.; Freire, E.; Kiso, Y. Search for substrate-based inhibitors fitting the S2 space of malarial aspartic protease plasmepsin II (2004), J. Pept. Sci., 10, 641-647.
[Salas 2004] Salas, E.; Ramirez, A.; Otero-Bilbao, A.; Vazquez, R.; Reyes, O.; Mendiola, J.; Duarte, C.A.; Otero-Gonzalez, A.; Gutierrez, O.A.; Chavez, M.A. A heterogeneous enzymatic assay for quantification of plasmepsin II activity and the evaluation of its inhibitors (2004), J. Pharm. Biomed. Anal., 34, 833-840.
[Ersmark 2006b] Ersmark, K.; Samuelsson, B.; Hallberg, A. Plasmepsins as potential targets for new antimalarial therapy (2006), Med. Res. Rev., 26, 626-666.
[Hof 2006] Hof, F.; Schutz, A.; Fah, C.; Meyer, S.; Bur, D.; Liu, J.; Goldberg, D.E.; Diederich, F. Starving the malaria parasite: inhibitors active against the aspartic proteases plasmepsins I, II, and IV (2006), Angew. Chem., 45, 2138-2141.
[Bjelic 2007] Bjelic, S.; Nervall, M.; Gutierrez-de-Teran, H.; Ersmark, K.; Hallberg, A.; Aqvist, J. Computational inhibitor design against malaria plasmepsins (2007), Cell. Mol. Life Sci., 64, 2285-2305.
[Boss 2006] Boss, C.; Corminboeuf, O.; Grisostomi, C.; Meyer, S.; Jones, A.F.; Prade, L.; Binkert, C.; Fischli, W.; Weller, T.; Bur, D. Achiral, cheap, and potent inhibitors of plasmepsins I, II, and IV (2006), ChemMedChem, 1, 1341-1345.
[DellAgli 2006] DellAgli, M.; Parapini, S.; Galli, G.; Vaiana, N.; Taramelli, D.; Sparatore, A.; Liu, P.; Dunn, B.M.; Bosisio, E.; Romeo, S. High antiplasmodial activity of novel plasmepsins I and II inhibitors (2006), J. Med. Chem., 49, 7440-7449.
[Bonilla 2007] Bonilla, J.A.; Bonilla, T.D.; Yowell, C.A.; Fujioka, H.; Dame, J.B. Critical roles for the digestive vacuole plasmepsins of Plasmodium falciparum in vacuolar function (2007), Mol. Microbiol., 65, 64-75.
[Luksch 2008] Luksch, T.; Chan, N.S.; Brass, S.; Sotriffer, C.A.; Klebe, G.; Diederich, W.E. Computer-aided design and synthesis of nonpeptidic plasmepsin II and IV inhibitors (2008), ChemMedChem, 3, 1323-1336.
[Robbins 2009] Robbins, A.H.; Dunn, B.M.; Agbandje-McKenna, M.; McKenna, R. Crystallographic evidence for noncoplanar catalytic aspartic acids in plasmepsin II resides in the Protein Data Bank (2009), Acta Crystallogr. Sect. D, 65, 294-296.
[Hidaka 2008] Hidaka, K.; Kimura, T.; Ruben, A.J.; Uemura, T.; Kamiya, M.; Kiso, A.; Okamoto, T.; Tsuchiya, Y.; Hayashi, Y.; Freire, E.; Kiso, Y. Antimalarial activity enhancement in hydroxymethylcarbonyl (HMC) isostere-based dipeptidomimetics targeting malarial aspartic protease plasmepsin (2008), Bioorg. Med. Chem., 16, 10049-10060.
[Ramirez 2009] Ramirez, A.R.; Guerra, Y.; Otero, A.; Garcia, B.; Berry, C.; Mendiola, J.; Hernandez-Zanui, A.; Chavez, M. Generation of an affinity matrix useful in the purification of natural inhibitors of plasmepsin II, an antimalarial-drug target (2009), Biotechnol. Appl. Biochem., 52, 149-157.
[Valiente 2008] Valiente, P.A.; Batista, P.R.; Pupo, A.; Pons, T.; Valencia, A.; Pascutti, P.G. Predicting functional residues in Plasmodium falciparum plasmepsins by combining sequence and structural analysis with molecular dynamics simulations (2008), Proteins, 73, 440-457.
[Friedman 2008] Friedman, R.; Caflisch, A. Pepsinogen-like activation intermediate of plasmepsin II revealed by molecular dynamics analysis (2008), Proteins, 73, 814-827.
[Moura 2009] Moura, P.A.; Dame, J.B.; Fidock, D.A. Role of Plasmodium falciparum digestive vacuole plasmepsins in the specificity and antimalarial mode of action of cysteine and aspartic protease inhibitors (2009), Antimicrob. Agents Chemother., 53, 4968-4978.
[Degliesposti 2009] Degliesposti, G.; Kasam, V.; Da Costa, A.; Kang, H.K.; Kim, N.; Kim, D.W.; Breton, V.; Kim, D.; Rastelli, G. Design and discovery of plasmepsin II inhibitors using an automated workflow on large-scale grids (2009), ChemMedChem, 4, 1164-1173.
[Friedman 2009] Friedman, R.; Caflisch, A. Discovery of plasmepsin inhibitors by fragment-based docking and consensus scoring (2009), ChemMedChem, 4, 1317-1326.
[Luksch 2010] Luksch, T.; Blum, A.; Klee, N.; Diederich, W.E.; Sotriffer, C.A.; Klebe, G. Pyrrolidine derivatives as plasmepsin inhibitors: binding mode analysis assisted by molecular dynamics simulations of a highly flexible protein (2010), ChemMedChem, 5, 443-454.
[Marcoux 2010] Marcoux, J.; Thierry, E.; Vives, C.; Signor, L.; Fieschi, F.; Forest, E. Investigating alternative acidic proteases for H/D exchange coupled to mass spectrometry: plasmepsin 2 but not plasmepsin 4 is active under quenching conditions (2010), J. Am. Soc. Mass Spectrom., 21, 76-79.
[Mohapatra 2010] Mohapatra, S.C.; Tiwari, H.K.; Singla, M.; Rathi, B.; Sharma, A.; Mahiya, K.; Kumar, M.; Sinha, S.; Chauhan, S.S. Antimalarial evaluation of copper(II) nanohybrid solids: inhibition of plasmepsin II, a hemoglobin-degrading malarial aspartic protease from Plasmodium falciparum (2010), J. Biol. Inorg. Chem., 15, 373-385.
[Gupta 2010] Gupta, D.; Yedidi, R.S.; Varghese, S.; Kovari, L.C.; Woster, P.M. Mechanism-based inhibitors of the aspartyl protease plasmepsin II as potential antimalarial agents (2010), J. Med. Chem., 53, 4234-4247.
[Faeh 2009] Faeh, C.; Hardegger, L.A.; Baitsch, L.; Schweizer, W.B.; Meyer, S.; Bur, D.; Diederich, F. New organofluorine building blocks: inhibition of the malarial aspartic proteases plasmepsin II and IV by alicyclic alpha,alpha-difluoroketone hydrates (2009), Org. Biomol. Chem., 7, 3947-3957.
[Parr-Vasquez 2010] Parr-Vasquez, C.L.; Yada, R.Y. Functional chimera of porcine pepsin prosegment and Plasmodium falciparum plasmepsin II (2010), Protein Eng. Des. Sel., 23, 19-26.
[Xiao 2011] Xiao, H.; Dee, D.; Yada, R.Y. The native conformation of plasmepsin II is kinetically trapped at neutral pH (2011), Arch. Biochem. Biophys., 513, 102-109.
[Saify 2012] Saify, Z.S.; Azim, M.K.; Ahmad, W.; Nisa, M.; Goldberg, D.E.; Hussain, S.A.; Akhtar, S.; Akram, A.; Arayne, A.; Oksman, A.; Khan, I.A. New benzimidazole derivatives as antiplasmodial agents and plasmepsin inhibitors: Synthesis and analysis of structure-activity relationships (2012), Bioorg. Med. Chem. Lett., 22, 1282-1286.
[Dali 2011] Dali, B.; Keita, M.; Megnassan, E.; Frecer, V.; Miertus, S. Insight into selectivity of peptidomimetic inhibitors with modified statine core for plasmepsin II of Plasmodium falciparum over human Cathepsin D (2011), Chem. Biol. Drug Des., 79, 411-430.
[Nerdy 2017] Nerdy, N. In silico docking roselle (Hibiscus sabdariffa L.) calyces flavonoids as antimalarial against plasmepsin 1 and plasmepsin 2 (2017), Asian J. Pharm. Clin. Res., 10., 183 .
[Mishra 2018] Mishra, V.; Rathore, I.; Arekar, A.; Sthanam, L.K.; Xiao, H.; Kiso, Y.; Sen, S.; Patankar, S.; Gustchina, A.; Hidaka, K.; Wlodawer, A.; Yada, R.Y.; Bhaumik, P. Deciphering the mechanism of potent peptidomimetic inhibitors targeting plasmepsins - biochemical and structural insights (2018), FEBS J., 285, 3077-3096 .
[Loesbanluechai 2019] Loesbanluechai, D.; Kotanan, N.; de Cozar, C.; Kochakarn, T.; Ansbro, M.R.; Chotivanich, K.; White, N.J.; Wilairat, P.; Lee, M.C.S.; Gamo, F.J.; Sanz, L.M.; Chookajorn, T.; Kuempornsin, K. Overexpression of plasmepsin II and plasmepsin III does not directly cause reduction in Plasmodium falciparum sensitivity to artesunate, chloroquine and piperaquine (2019), Int. J. Parasitol. Drugs Drug Resist., 9, 16-22 .
[Huizing 2015] Huizing, A.P.; Mondal, M.; Hirsch, A.K. Fighting malaria structureguided discovery of nonpeptidomimetic plasmepsin inhibitors (2015), J. Med. Chem., 58, 5151-5163 .
[Rasina 2016] Rasina, D.; Otikovs, M.; Leitans, J.; Recacha, R.; Borysov, O.V.; Kanepe-Lapsa, I.; Domraceva, I.; Pantelejevs, T.; Tars, K.; Blackman, M.J.; Jaudzems, K.; Jirgensons, A. Fragment-based discovery of 2-aminoquinazolin-4(3H)-ones as novel class nonpeptidomimetic inhibitors of the plasmepsins I, II, and IV (2016), J. Med. Chem., 59, 374-387 .
[Singh 2015] Singh, A.K.; Rathore, S.; Tang, Y.; Goldfarb, N.E.; Dunn, B.M.; Rajendran, V.; Ghosh, P.C.; Singh, N.; Latha, N.; Singh, B.K.; Rawat, M.; Rathi, B. Hydroxyethylamine based phthalimides as new class of plasmepsin hits design, synthesis and antimalarial evaluation (2015), PLoS ONE, 10, e0139347 .
[McGillewie 2015] McGillewie, L.; Soliman, M.E. Flap flexibility amongst plasmepsins I, II, III, IV, and V Sequence, structural, and molecular dynamics analyses (2015), Proteins, 83, 1693-1705 .